A human disease entry

## Genes
- PDHB (pyruvate dehydrogenase E1 subunit beta)

## Pathways
- Glycolysis / Gluconeogenesis (hsa00010)
- Pyruvate metabolism (hsa00620)

## Networks
- Citrate cycle and pyruvate metabolism (nt06031)

Name of this disease: Pyruvate dehydrogenase E1-beta deficiency
KEGG disease H01998
Category: Inherited metabolic disorder

Defects in the pyruvate dehydrogenase (PDH) complex are an important cause of primary lactic acidosis. Recently, patients with PDH deficiency attributable to mutations in PDHB (E1 beta subunit) have been reported. Primary defects in the E1 beta subunit of the PDH complex appear to be extremely rare.

## Parent group
- Pyruvate dehydrogenase complex deficiency

## Classification
- Human diseases in ICD-11 classification > 05 Endocrine, nutritional or metabolic diseases > Metabolic disorders > Inborn errors of metabolism > 5C53  Inborn errors of energy metabolism
- Pathway-based classification of diseases > Carbohydrate metabolism > nt06031  Citrate cycle and pyruvate metabolism

## Cross-references
- ICD-11: 5C53.02
- MeSH: C566729
- OMIM: 614111

## References
- Brown RM et al. Mutations in the gene for the E1beta subunit: a novel cause of pyruvate dehydrogenase deficiency. Hum Genet 115:123-7 (2004) doi:10.1007/s00439-004-1124-8
